fructose-1,6-diphosphate
Ovis aries, Comparative Toxicogenomics Database, MeSH C029063

Fructose-1,6-diphosphate results in decreased activity of protein:
- PTGS1 (PMID 27083140)

Interactions in context:
- Aspirin promotes the reaction [fructose-1,6-diphosphate results in decreased activity of PTGS1 protein] (PMID 27083140)
